ADH6 (Homo sapiens): relations recorded in Recon X
The pairs below are inferred automatically from reactions and complexes. Any citations are for those, not for the pair itself.

ADH6 catalyses a step that follows the step catalysed by ACAA2 [PMID 7649996, 7775433, 7923814, 9469587, 9568246, 9819701 and 8 more]; ACADL [PMID 1047780, 8973539, 11135616]; ACADM [PMID 1047780, 2565344, 3035565, 8973539, 9819701, 11135616 and 2 more]; ACADS [PMID 2565344, 3035565, 20195903, 20490924]; ACADSB [PMID 1047780, 8973539, 11135616]; ACADVL [PMID 20195903, 20490924]; ACAT1 [PMID 676035]; ACOT2 [PMID 9153233, 10092594, 10578051, 10817395, 10944470, 11013297 and 4 more]; ACOT7 [PMID 9153233, 10092594, 10578051, 10817395, 10944470, 11013297 and 4 more]; ACOX1 [PMID 1047780, 8973539, 11135616]; ACSL1 [PMID 9784915, 10479480, 10675551, 11707336]; ACSL3 [PMID 9784915, 10479480, 10675551, 11707336]; ACSL4 [PMID 9784915, 10479480, 10675551, 11707336]; ACSL5 [PMID 9784915, 10479480, 10675551, 11707336]; ACSS1 [PMID 4326157, 11150295]; ADH1A [PMID 2296157, 4436331, 8460164, 9806434, 9823300, 11128434 and 4 more]; ADH1B [PMID 2296157, 4436331, 8460164, 9806434, 9823300, 11128434 and 4 more]; ADH1C [PMID 2296157, 4436331, 8460164, 9806434, 9823300, 11128434 and 4 more]; ADH4 [PMID 2296157, 4436331, 8460164, 9806434, 9823300, 11128434 and 4 more]; ADH5 [PMID 2296157, 4436331, 8460164, 9806434, 9823300, 11128434 and 4 more]; ADH7 [PMID 2296157, 4436331, 8460164, 9806434, 9823300, 11128434 and 4 more]; ADHFE1 [PMID 2296157, 4436331, 8460164, 9806434, 9823300, 11128434 and 4 more]; AKR1A1 [PMID 1537826, 2296157, 9823300, 12071861, 15987839]; AKR1B1 [PMID 1537826, 2296157, 9823300, 12071861, 15987839]; AKR7A2 [PMID 1537826, 2296157, 9823300, 12071861, 15987839].
ADH6 catalyses a step that follows the step catalysed by ALAS1 [PMID 2263504]; ALAS2 [PMID 2263504]; ALDH3B1 [PMID 3466164, 10424772, 12616643]; ALDH3B2 [PMID 3466164, 10424772, 12616643]; ALDH6A1 [PMID 1527093, 6418146, 10947204]; AOC1 [PMID 4436331, 8460164, 9131641, 9806434, 11128434, 11136547 and 3 more]; AOC2 [PMID 3466164, 8920635, 9653080, 15035803]; AOC3 [PMID 2296157, 3466164, 4436331, 8460164, 8920635, 9131641 and 13 more]; APRT [PMID 6014, 20958, 2296157, 4383524, 4391087, 7107625 and 7 more]; BCKDHB [PMID 2699399, 9665099]; CPT2; CRAT [PMID 3759988, 11257506]; CS [PMID 9933076, 16006620]; CYP2C18 [PMID 8110777, 9806434, 11128434, 11762128, 12592711, 15579107]; CYP2E1 [PMID 1537826, 2296157, 8853285, 9823300, 12071861, 15987839 and 1 more]; DLD [PMID 12372595, 16436377]; ECHS1 [PMID 8188708, 11580916, 20195903, 20490924]; ENPP1 [PMID 1121274, 1679347, 3194209, 6378901, 8241273]; ENTPD1 [PMID 31912, 237878, 4380255, 4436331, 7592562, 8460164 and 8 more]; ENTPD2 [PMID 31912, 237878, 4380255, 4436331, 8460164, 8981046 and 3 more]; ENTPD3 [PMID 31912, 237878, 4380255, 4436331, 7592562, 8460164 and 8 more]; ENTPD8 [PMID 31912, 237878, 4380255, 4436331, 7592562, 8460164 and 8 more]; EPX [PMID 4436331, 8460164, 9806434, 10464338, 11128434, 11762128 and 1 more]; ESD [PMID 4436331, 8460164]; GCAT [PMID 2263504, 10712613].
ADH6 catalyses a step that follows the step catalysed by GLO1 [PMID 7684374, 8449929]; GLYAT [PMID 657530, 3707752, 10079066, 10903396, 11406611]; GPX2 [PMID 4436331, 8460164, 15802613, 17015272, 17015273]; GPX4 [PMID 4436331, 8460164, 15802613, 17015272, 17015273]; GSR [PMID 4436331, 8460164, 10708558]; GSS [PMID 4436331, 8460164]; HADH [PMID 20195903, 20490924]; HADHB [PMID 7649996, 7775433, 7923814, 9469587, 9568246, 9819701 and 8 more]; HAGH [PMID 4436331, 8460164, 8550579, 15117945]; HMGCL [PMID 11129331]; HMGCS2 [PMID 7893153]; HPRT1 [PMID 6014, 20958, 2296157, 4383524, 4391087, 7107625 and 7 more]; MAOA [PMID 3466164, 8920635, 9653080, 11812236, 15035803]; MAOB [PMID 3466164, 8920635, 9653080, 15035803]; MCAT [PMID 12882974]; MCCC1 [PMID 7059658]; MCCC2 [PMID 7059658]; MECR [PMID 4436331, 8460164, 9639574, 15845418, 16600197]; MLYCD [PMID 12123667, 12955715]; NAGS [PMID 7126172, 8898873, 12459178, 12594532]; NME1 [PMID 1968061, 3511062, 4436331, 8460164]; NME1-NME2 [PMID 1968061, 3511062, 4436331, 8460164]; NME2 [PMID 1968061, 3511062, 4436331, 8460164]; NME3 [PMID 1968061, 3511062, 4436331, 8460164]; NME4 [PMID 1968061, 3511062, 4436331, 8460164].
ADH6 catalyses a step that follows the step catalysed by NME5 [PMID 1968061, 3511062, 4436331, 8460164]; NME6 [PMID 1968061, 3511062, 4436331, 8460164]; NME7 [PMID 1968061, 3511062, 4436331, 8460164]; PANK1 [PMID 1121274, 1679347, 3194209, 6378901, 8241273]; PANK2 [PMID 1121274, 1679347, 3194209, 6378901, 8241273]; PANK3 [PMID 1121274, 1679347, 3194209, 6378901, 8241273]; PANK4 [PMID 1121274, 1679347, 3194209, 6378901, 8241273]; PDHA1 [PMID 12372595, 16436377]; PDHA2 [PMID 12372595, 16436377]; PDHB [PMID 12372595, 16436377]; PDHX [PMID 12372595, 16436377]; PECR [PMID 4436331, 8460164, 9639574, 15845418, 16600197]; PKLR [PMID 1968061, 3511062, 4436331, 8460164]; PKM [PMID 1968061, 3511062, 4436331, 8460164]; PTGR3 [PMID 2296157, 4436331, 8460164, 9806434, 9823300, 11128434 and 4 more]; SCD [PMID 8076640, 9620315]; SCD5 [PMID 8076640, 9620315]; SCP2 [PMID 10706581]; SDS [PMID 34392, 6151837, 7696329, 11322891, 12545200, 16951743]; SLC25A16 [PMID 14598172]; SLC7A9 [PMID 4436331, 8460164, 11076394, 11076396, 14579113]; SPR [PMID 1735445, 1988962, 2355017, 6361812, 7892212]; SUCLA2 [PMID 9765291, 13783048]; SUCLG1 [PMID 9765291, 13783048]; SUCLG2 [PMID 9765291, 13783048].
ADH6 catalyses a step that follows the step catalysed by TUBA8 [PMID 8188708, 11580916].
ADH6 catalyses a step that precedes the step catalysed by ACAA2 [PMID 7649996, 7775433, 7923814, 9469587, 9568246, 9819701 and 8 more]; ACACB [PMID 10677481]; ACADL [PMID 1047780, 8973539, 11135616]; ACADM [PMID 1047780, 2565344, 3035565, 8973539, 9819701, 11135616 and 2 more]; ACADS [PMID 2565344, 3035565, 20195903, 20490924]; ACADSB [PMID 1047780, 8973539, 11135616]; ACADVL [PMID 20195903, 20490924]; ACAT1 [PMID 676035]; ACOT2 [PMID 9153233, 10092594, 10578051, 10817395, 10944470, 11013297 and 4 more]; ACOT7 [PMID 9153233, 10092594, 10578051, 10817395, 10944470, 11013297 and 4 more]; ACOX1 [PMID 1047780, 8973539, 11135616]; ACSL1 [PMID 9784915, 10479480, 10675551, 11707336]; ACSL3 [PMID 9784915, 10479480, 10675551, 11707336]; ACSL4 [PMID 9784915, 10479480, 10675551, 11707336]; ACSL5 [PMID 9784915, 10479480, 10675551, 11707336]; ACSM1 [PMID 3297476, 11470804]; ACSS1 [PMID 4326157, 11150295]; ADH1A [PMID 2296157, 4436331, 8460164, 9806434, 9823300, 11128434 and 4 more]; ADH1B [PMID 2296157, 4436331, 8460164, 9806434, 9823300, 11128434 and 4 more]; ADH1C [PMID 2296157, 4436331, 8460164, 9806434, 9823300, 11128434 and 4 more]; ADH4 [PMID 2296157, 4436331, 8460164, 9806434, 9823300, 11128434 and 4 more]; ADH5 [PMID 2296157, 4436331, 8460164, 9806434, 9823300, 11128434 and 4 more]; ADH7 [PMID 2296157, 4436331, 8460164, 9806434, 9823300, 11128434 and 4 more]; ADHFE1 [PMID 2296157, 4436331, 8460164, 9806434, 9823300, 11128434 and 4 more]; AKR1A1 [PMID 1537826, 2296157, 9823300, 12071861, 15987839].
ADH6 catalyses a step that precedes the step catalysed by AKR1B1 [PMID 1537826, 2296157, 9823300, 12071861, 15987839]; AKR7A2 [PMID 1537826, 2296157, 9823300, 12071861, 15987839]; ALDH1A1 [PMID 9982, 224930, 270680, 427099, 1755855, 1985938 and 15 more]; ALDH1A2 [PMID 2296157, 6487654, 9823300, 11762128, 12071861, 12592711 and 2 more]; ALDH1A3 [PMID 2296157, 3466164, 6487654, 9823300, 10424772, 11762128 and 4 more]; ALDH3A1 [PMID 2296157, 3466164, 6487654, 9823300, 10424772, 11762128 and 4 more]; ALDH3A2 [PMID 2296157, 6487654, 9823300, 11762128, 12071861, 12592711 and 2 more]; ALDH3B1 [PMID 2296157, 3466164, 6487654, 9823300, 10424772, 11762128 and 4 more]; ALDH3B2 [PMID 2296157, 3466164, 6487654, 9823300, 10424772, 11762128 and 4 more]; ALDH6A1 [PMID 1527093, 6418146, 10947204]; ALDH7A1 [PMID 2296157, 6487654, 9823300, 11762128, 12071861, 12592711 and 2 more]; ALDH9A1 [PMID 2296157, 6487654, 9823300, 11762128, 12071861, 12592711 and 2 more]; APRT [PMID 6014, 20958, 2296157, 4383524, 4391087, 7107625 and 5 more]; BCKDHA [PMID 1429740, 2914958]; BCKDHB [PMID 1429740, 2699399, 2914958, 9665099]; CPT2 [PMID 1528846, 1988962, 11274214]; CRAT [PMID 3759988, 11257506]; CS [PMID 9933076, 16006620]; DBT [PMID 1429740, 2914958]; DLD [PMID 1429740, 1542694, 2914958, 12372595, 16436377]; DLST [PMID 1542694]; ECHS1 [PMID 20195903, 20490924]; ENPP1 [PMID 1121274, 1679347, 3194209, 6378901, 8241273]; ENTPD1 [PMID 31912, 237878, 4380255, 4436331, 7592562, 8460164 and 4 more]; ENTPD2 [PMID 31912, 237878, 4380255, 4436331, 8460164, 8981046 and 3 more].
ADH6 catalyses a step that precedes the step catalysed by ENTPD3 [PMID 31912, 237878, 4380255, 4436331, 7592562, 8460164 and 4 more]; ENTPD8 [PMID 31912, 237878, 4380255, 4436331, 7592562, 8460164 and 4 more]; ESD [PMID 4436331, 8460164]; GCAT [PMID 10712613]; GGT1 [PMID 4436331, 8460164, 15469854]; GLO1 [PMID 2296157, 4436331, 7684374, 8449929, 8460164, 15987839]; GLYAT [PMID 657530, 3707752, 10079066, 10903396, 11406611]; GMPS [PMID 4073493]; GPX2 [PMID 4436331, 8460164, 15802613, 17015272, 17015273]; GPX4 [PMID 4436331, 8460164, 15802613, 17015272, 17015273]; HADH [PMID 20195903, 20490924]; HADHB [PMID 7649996, 7775433, 7923814, 9469587, 9568246, 9819701 and 8 more]; HAGH [PMID 8550579, 15117945]; HMGCS2 [PMID 7893153]; HPRT1 [PMID 6014, 20958, 2296157, 4383524, 4391087, 7107625 and 5 more]; MCAT [PMID 12882974]; MCCC1 [PMID 7059658]; MCCC2 [PMID 7059658]; MECR [PMID 4436331, 8460164, 9639574, 15845418, 16600197]; NAGS [PMID 7126172, 8898873, 12459178, 12594532]; NME1 [PMID 1968061, 3511062, 4436331, 8460164]; NME1-NME2 [PMID 1968061, 3511062, 4436331, 8460164]; NME2 [PMID 1968061, 3511062, 4436331, 8460164]; NME3 [PMID 1968061, 3511062, 4436331, 8460164]; NME4 [PMID 1968061, 3511062, 4436331, 8460164].
ADH6 catalyses a step that precedes the step catalysed by NME5 [PMID 1968061, 3511062, 4436331, 8460164]; NME6 [PMID 1968061, 3511062, 4436331, 8460164]; NME7 [PMID 1968061, 3511062, 4436331, 8460164]; OGDH [PMID 1542694]; PANK1 [PMID 1121274, 1679347, 3194209, 6378901, 8241273]; PANK2 [PMID 1121274, 1679347, 3194209, 6378901, 8241273]; PANK3 [PMID 1121274, 1679347, 3194209, 6378901, 8241273]; PANK4 [PMID 1121274, 1679347, 3194209, 6378901, 8241273]; PDHA1 [PMID 12372595, 16436377]; PDHA2 [PMID 12372595, 16436377]; PDHB [PMID 12372595, 16436377]; PDHX [PMID 1542694, 12372595, 16436377]; PECR [PMID 4436331, 8460164, 9639574, 15845418, 16600197]; PKLR [PMID 1968061, 3511062, 4436331, 8460164]; PKM [PMID 1968061, 3511062, 4436331, 8460164]; PTGR3 [PMID 2296157, 4436331, 8460164, 9806434, 9823300, 11128434 and 4 more]; SCD [PMID 8076640, 9620315]; SCD5 [PMID 8076640, 9620315]; SCP2 [PMID 10706581]; SDS [PMID 34392, 6151837, 7696329, 11322891, 12545200, 16951743]; SLC25A16 [PMID 14598172]; SLC7A9 [PMID 4436331, 8460164, 11076394, 11076396, 14579113]; SPR [PMID 1735445, 1988962, 2355017, 6361812, 7892212]; SUCLA2 [PMID 9765291, 13783048]; SUCLG1 [PMID 9765291, 13783048].
ADH6 catalyses a step that precedes the step catalysed by SUCLG2 [PMID 9765291, 13783048].
ADH6 controls consumption of (R)-S-lactoylglutathionate(1-); (R)-lactaldehyde; (R)-propane-1,2-diol [PMID 2296157, 9823300, 12071861, 15987839]; (S)-lactaldehyde [PMID 2296157, 15987839]; (S)-propane-1,2-diol [PMID 2296157, 15987839]; 3,4-dihydroxymandelaldehyde [PMID 3466164]; 3,4-dihydroxyphenylethyleneglycol [PMID 3466164]; 3-oxooleoyl-CoA; S-formylglutathionate(1-) [PMID 4436331, 8460164]; acetyl-CoA(4-); coenzyme A(4-); ethanol [PMID 9982, 270680, 427099, 1755855, 1985938, 4504607 and 7 more]; formaldehyde [PMID 4436331, 8460164, 9806434, 11128434, 11762128, 12592711]; glutathionate(1-) [PMID 4436331, 8460164]; methanol [PMID 9806434, 11128434, 11762128, 12592711]; methylglyoxal [PMID 2296157, 9823300, 12071861, 15987839]; palmitoleoyl-CoA(4-); sphinganine 1-phosphate(1-) [PMID 7575445].
ADH6 controls production of (R)-S-lactoylglutathionate(1-); (R)-lactaldehyde [PMID 2296157, 9823300, 12071861, 15987839]; (S)-lactaldehyde [PMID 2296157, 15987839]; 3,4-dihydroxymandelaldehyde [PMID 3466164]; 3,4-dihydroxyphenylethyleneglycol [PMID 3466164]; 3-oxooleoyl-CoA; S-formylglutathionate(1-) [PMID 4436331, 8460164]; acetaldehyde [PMID 9982, 270680, 427099, 1755855, 1985938, 4504607 and 7 more]; acetyl-CoA(4-); coenzyme A(4-); formaldehyde [PMID 4436331, 8460164, 9806434, 11128434, 11762128, 12592711]; glutathionate(1-) [PMID 4436331, 8460164]; methanol [PMID 9806434, 11128434, 11762128, 12592711]; methylglyoxal [PMID 2296157, 15987839]; palmitoleoyl-CoA(4-); sebacic acid; sphinganine(1+) [PMID 7575445]; volemitol [PMID 15060085].
ADH6 is in a complex with ALDH3A2.